Transcription factor: RFXAP (regulatory factor X associated protein)
Species: Homo sapiens
Database: OmniPath curated transcription factor targets

Targets, with the resources that list them (15):
- HLA-DRB4 (major histocompatibility complex, class II, DR beta 4): CollecTRI, TRRUST; PMID 11258423
- HLA-DMA (major histocompatibility complex, class II, DM alpha): CollecTRI, TRRUST; PMID 11258423
- HLA-DMB (major histocompatibility complex, class II, DM beta): CollecTRI, TRRUST; PMID 11258423
- HLA-DQB2 (major histocompatibility complex, class II, DQ beta 2): CollecTRI, TRRUST; PMID 11258423
- HLA-DQB1 (major histocompatibility complex, class II, DQ beta 1): CollecTRI, TRRUST; PMID 11258423, 18723135
- HLA-DRA (major histocompatibility complex, class II, DR alpha): CollecTRI, TRRUST; PMID 11258423
- HLA-DOA (major histocompatibility complex, class II, DO alpha): CollecTRI, TRRUST; PMID 11258423
- HLA-DRB5 (major histocompatibility complex, class II, DR beta 5): CollecTRI, TRRUST; PMID 11258423
- HLA-DRB3 (major histocompatibility complex, class II, DR beta 3): CollecTRI, TRRUST; PMID 11258423
- HLA-DOB (major histocompatibility complex, class II, DO beta): CollecTRI, TRRUST; PMID 11258423
- HLA-DQA1 (major histocompatibility complex, class II, DQ alpha 1): CollecTRI, TRRUST; PMID 11258423
- HLA-DPB1 (major histocompatibility complex, class II, DP beta 1): CollecTRI, TRRUST; PMID 11258423
- HLA-DQA2 (major histocompatibility complex, class II, DQ alpha 2): CollecTRI, TRRUST; PMID 11258423
- HLA-DRB1 (major histocompatibility complex, class II, DR beta 1): CollecTRI, TRRUST; PMID 11258423, 18723135
- HLA-DPA1 (major histocompatibility complex, class II, DP alpha 1): CollecTRI, TRRUST; PMID 11258423
